Pathway figure: Sumoylation and regulation of cardiac gene expression
Paper: Sumoylation and regulation of cardiac gene expression. Jun Wang, et al. Circ Res. ;107(1):19-29. PMC3744328, Figure 1
Candidate Homo sapiens genes, from OCR of the figure and alias matching: SAE1, RANGAP1, HDAC1, XPC, DNMT3A

Caption: SUMO proteins can be covalently conjugated to targets in the presence of SUMO E1 (SAE1/SAE2, heterodimer), SUMO E2 (Ubc9). The addition of SUMO E3 (PIAS proteins as an example) promotes the formation of poly-SUMO chains/activates additional SUMO site(s). SUMO proteins are released by SENPs from their conjugated state with the associated target and are thereby ready for a new round of conjugation (de-conjugation). Regulation of cellular activities: The dynamic sumoylation process is implicated in a number of cellular activities, including cell cycle, DNA repair, transcription, and chromatin remodeling. The factors shown under each category of cellular activity are SUMO substrates and described in this review.
